Pathway figure: Metabolic pathway of benzopyrene (BP) and dibenzo[def,p]chrysene (DBC)
Paper: In vitro metabolism of benzo[a]pyrene and dibenzo[def,p]chrysene in rodent and human hepatic microsomes. S.R. Crowell, et al. Toxicol Lett. ;228(1):48-55. PMC4274170, F1

Caption: Metabolic pathway of benzo[a]pyrene (B[a]P) and dibenzo[def,p]chrysene (DBC).
